Regulated operon: yjcA
Species: Bacillus subtilis 168
Database: DBTBS 4.1

Genes
Genes Synonyms Direction Genome position Function COG ID
yjcA
+ 1252177..1252533

 

Operon evidence: Northern blotting (0.6 kb transcript)
Reference: Kuwana R, et al. (2003)

Promoters

Binding factor Regulation Location Absolute position Binding seq.(cis-element) Experimental evidence
SigE Promoter -45:+6 1252104..1252154 CAAGATACAATTCATGAAGAATAGGGTTTTGGCATATATGTGAAGGGATCA Kuwana R, et al. (2003): NB DB PE

Terminator

Terminator sequence Absolute position Position from stop codon Free energy [kcal/mol] Downstream of
TGGCAAAGAAACCGGAGAACTCCGGTTTTTTGTTTTTTTA
           >>>>>    <<<<<
1252741..1252754
208..221
-8.6
yjcA
